5-iodotubercidin
organism not stated, Comparative Toxicogenomics Database, MeSH C034214

Interactions in context:
- 5-iodotubercidin inhibits the reaction [acadesine results in increased expression of BCL2L11 mRNA] (PMID 20664053)
- 5-iodotubercidin inhibits the reaction [acadesine results in increased expression of PMAIP1 mRNA] (PMID 20664053)
